MNXR206680: reaction in the MetaNetX namespace

Reaction: 3-oxo-10(R)-hydroxy-octadeca-6E,8E,12Z-trienoyl-CoA (MNXM1560395) + H2O (WATER) = H(+) (MNXM1) + CoA (MNXM727276) + 3-oxo-10(S)-hydroxy-octadeca-6E,8E,12Z-trienoate (MNXM728925)
Mass and charge balanced.
Compounds:
- 3-oxo-10(R)-hydroxy-octadeca-6E,8E,12Z-trienoyl-CoA (MNXM1560395; vmhM:CE5346), C39H58N7O19P3S, charge -4, SMILES CCCCC/C=C/C[C@@H](O)/C=C/C=C/CCC(=O)CC(=O)SCCN=C([O-])CCN=C([O-])[C@@H](O)C(C)(C)COP(=O)(O)OP(=O)(O)OC[C@@H]1O[C@H](N2C=NC3=C(N)N=CN=C32)[C@@H](O)[C@H]1OP(=O)([O-])[O-]
- H2O (WATER; mnx:WATER), H2O, charge 0, SMILES [H]O[H]
- H(+) (MNXM1; mnx:PROTON), H, charge 1, SMILES [H+]
- CoA (MNXM727276; chebi:57287), C21H32N7O16P3S, charge -4, SMILES CC(C)(COP(=O)([O-])OP(=O)([O-])OC[C@H]1O[C@@H](N2C=NC3=C2N=CN=C3N)[C@H](O)[C@@H]1OP(=O)([O-])[O-])[C@@H](O)C(=O)NCCC(=O)NCCS
- 3-oxo-10(S)-hydroxy-octadeca-6E,8E,12Z-trienoate (MNXM728925; biggM:CE5319), C18H27O4, charge -1, SMILES CCCCC/C=C\C[C@H](O)/C=C/C=C/CCC(=O)CC(=O)[O-]

The same reaction in each source database:
- VMH RE3339C: Water + 3-oxo-10(R)-hydroxy-octadeca-6E,8E,12Z-trienoyl-CoA => h + Coenzyme A + 3-oxo-10(R)-hydroxy-octadeca-6E,8E,12Z-trienoate
- VMH RE3339M: Water + 3-oxo-10(R)-hydroxy-octadeca-6E,8E,12Z-trienoyl-CoA => h + Coenzyme A + 3-oxo-10(R)-hydroxy-octadeca-6E,8E,12Z-trienoate
- VMH RE3339X: Water + 3-oxo-10(R)-hydroxy-octadeca-6E,8E,12Z-trienoyl-CoA => h + Coenzyme A + 3-oxo-10(R)-hydroxy-octadeca-6E,8E,12Z-trienoate
